MNXR114595: antibiotic-JI-20A:2-oxoglutarate aminotransferase

Reaction: 2-oxoglutarate + H(+) + Antibiotic JI-20A = 6'-Oxogentamicin X2 + L-glutamate
Mass and charge balanced.
Compounds:
- 2-oxoglutarate (MNXM1368744; chebi:16810), C5H4O5, charge -2, SMILES O=C([O-])CCC(=O)C(=O)[O-]
- H(+) (MNXM1; mnx:PROTON), H, charge 1, SMILES [H+]
- Antibiotic JI-20A (MNXM42250; chebi:81281), C19H39N5O9, charge 0, SMILES CN[C@@H]1[C@@H](O)[C@@H](O[C@@H]2[C@@H](O)[C@H](O[C@H]3O[C@H](CN)[C@@H](O)[C@H](O)[C@H]3N)[C@@H](N)C[C@H]2N)OC[C@]1(C)O
- 6'-Oxogentamicin X2 (MNXM164363; chebi:190267), C19H36N4O10, charge 0, SMILES CN[C@@H]1[C@@H](O)[C@@H](O[C@@H]2[C@@H](O)[C@H](O[C@H]3O[C@H](C=O)[C@@H](O)[C@H](O)[C@H]3N)[C@@H](N)C[C@H]2N)OC[C@]1(C)O
- L-glutamate (MNXM741173; chebi:29985), C5H8NO4, charge -1, SMILES [NH3+][C@@H](CCC(=O)[O-])C(=O)[O-]
EC numbers: 2.6.1.-

The same reaction in each source database:
- KEGG R11297 (antibiotic-JI-20A:2-oxoglutarate aminotransferase): 6'-Oxogentamicin X2 + L-Glutamate <=> Antibiotic JI-20A + 2-Oxoglutarate
